A mathematical model
Converted automatically from a diagram. The converter did not recognize some arrows, so a reaction below may stand for an inhibition or another kind of link.

Compartments: Releases (size 1); Cleavage (size 1); default (size 1)

Species
- Caspase-3 [default]: symbol species_0; initial 0; UniProt P42574 CASP3
- Cytochrome c [Releases]: symbol species_1; initial 0; UniProt P99999 CYCS
- Bcl-xL  [Releases]: symbol species_2; initial 0; UniProt Q07817-1 BCL2L1
- BAX [Releases]: symbol species_3; initial 0; UniProt Q07812 BAX
- TRAF2 [default]: symbol species_4; initial 0; UniProt Q12933 TRAF2
- Caspase-8 [Releases]: symbol species_5; initial 0; UniProt Q14790 CASP8
- Uncompensated
oxidative stress [Releases]: symbol species_6; initial 0
- RIP3 [default]: symbol species_7; initial 0; UniProt Q9Y572 RIPK3
- Neuroprotection
Pathway [Releases]: symbol species_8; initial 0
- RIP1 [default]: symbol species_9; initial 0; UniProt Q13546 RIPK1
- Mitochondria [Releases]: symbol species_10; initial 0
- NPD1 [Releases]: symbol species_11; initial 0; CHEBI:138655
- dcc8f [Releases]: symbol species_12; initial 0
- Bcl-xL [default]: symbol species_13; initial 0; UniProt Q07817-1 BCL2L1
- f9fb9 [Releases]: symbol species_14; initial 0
- PP2A [Releases]: symbol species_15; initial 0; UniProt P62714 PPP2CB
- fceb1 [Releases]: symbol species_16; initial 0
- TNF alpha [default]: symbol species_17; initial 0; UniProt P01375 TNF
- FADD [default]: symbol species_18; initial 0; UniProt Q13158 FADD
- BAX [default]: symbol species_19; initial 0; UniProt Q07812 BAX
- Apoptosis [Releases]: symbol species_20; initial 0
- TRADD [default]: symbol species_21; initial 0; UniProt Q15628 TRADD
- Necroptosis [Releases]: symbol species_22; initial 0
- RIP1 [default]: symbol species_23; initial 0; UniProt Q13546 RIPK1
- TRADD [default]: symbol species_24; initial 0; UniProt Q15628 TRADD
- TRAF2 [default]: symbol species_25; initial 0; UniProt Q12933 TRAF2
- Bcl-xL [Releases]: symbol species_26; initial 0; UniProt Q07817-1 BCL2L1
- TRAF2 [default]: symbol species_27; initial 0; UniProt Q12933 TRAF2
- b5544 [Releases]: symbol species_28; initial 0
- Caspase-9 [Releases]: symbol species_29; initial 0; UniProt P55211 CASP9
- RIP3 [default]: symbol species_30; initial 0; UniProt Q9Y572 RIPK3
- TRADD [default]: symbol species_31; initial 0; UniProt Q15628 TRADD
- RIP1 [default]: symbol species_32; initial 0; UniProt Q13546 RIPK1
- TNF alpha [default]: symbol species_33; initial 0; UniProt P01375 TNF
- TNFR1 [default]: symbol species_34; initial 0; UniProt P19438 TNFRSF1A
- e5d4c [Releases]: symbol species_35; initial 0
- Apoptososome [Releases]: symbol species_36; initial 0
- TNFR1 [default]: symbol species_37; initial 0; UniProt P19438 TNFRSF1A
- Caspase-7 [default]: symbol species_38; initial 0; UniProt P55210 CASP7
- BIRC3 [Releases]: symbol species_39; initial 0; UniProt Q13489 BIRC3
- Procaspase-8 [default]: symbol species_40; initial 0; Reactome R-HSA-2671813

Reactions
1. id22f4697a: Caspase-8 [Releases] => fceb1 [Releases]
2. id3a4d5d5b: Apoptososome [Releases] => Apoptosis [Releases]
3. idcb97e1b: dcc8f [Releases] => Caspase-8 [Releases]
4. id6a00d3d4: f9fb9 [Releases] => dcc8f [Releases]
   complete inhibitor: BIRC3 [Releases]
5. id48252f15: PP2A [Releases] => Bcl-xL [Releases]
6. id391e68c: e5d4c [Releases] => Necroptosis [Releases]
7. id892bd304: Caspase-9 [Releases] => Apoptososome [Releases]
8. id1fb5e857: Uncompensated
oxidative stress [Releases] => NPD1 [Releases]
9. id86e48be0 (biochemical reaction): Mitochondria [Releases] => Cytochrome c [Releases]
   complete inhibitor: Neuroprotection
Pathway [Releases]
10. idf4fcdc08: Cytochrome c [Releases] => Caspase-9 [Releases]
11. id3c3890a4: fceb1 [Releases] => Apoptosis [Releases]
12. id38e23e24: BAX [Releases] => b5544 [Releases]
13. id889a75cd: NPD1 [Releases] => BIRC3 [Releases]
14. idc6df6c6b: NPD1 [Releases] => PP2A [Releases]
15. id84bc8a8: Bcl-xL  [Releases] => b5544 [Releases]
16. id9001e123: TRAF2 [default] (species_4) => RIP3 [default] (species_7)
17. ide72c3269: BIRC3 [Releases] => fceb1 [Releases]
18. id202c730b: dcc8f [Releases] => e5d4c [Releases]
19. ide74310d6 (biochemical reaction): Bcl-xL [Releases] => Bcl-xL  [Releases]
20. id92364437 (biochemical reaction): Procaspase-8 [default] => Caspase-8 [Releases]
   In the DISC complex, the inactive Procaspase-8 is cleaved into the active compound Caspase-8

This is WP5182 (SBML model, repository egonw/lipidmaps-wp-curation).

Publication: PMID 28615451

Uncompensated oxidative stress triggers neuroprotectin D1 to inhibit caspase activity via the intrinsic mitochondrial pathway and via the stimulation of BIRC3 leading to pro-survival stimuli. By inhibiting the formation of the Bax/Bcl-xL complex in the mitochondrial membrane, NPD1 decreases the release of Cytochrome c leading to a lower pro-apoptotic activity. Furthermore, NPD1 inhibits the internalization of death-inducing signaling complex (DISC) which is involved in the initiation of apoptosis, thereby promoting survival of the cell. The neuroprotective effect of NPD1 therefore contributes to the management of diseases like Alzheimer's disease, stroke, age-related macular degeneration, traumatic brain injury, Parkinson's disease and other neurodegenerations.
[MODIFICATION:id9001e123] Curved connections are not supported. [CLEAVAGE:id92364437] Curved connections are not supported. [STIMULATION:id391e68c] Invalid interaction type. [STIMULATION:id202c730b] Invalid interaction type. [STIMULATION:id22f4697a] Invalid interaction type. [STIMULATION:idf4fcdc08] Invalid interaction type. [STIMULATION:id3c3890a4] Invalid interaction type. [STIMULATION:id889a75cd] Invalid interaction type. [MODIFICATION:id9001e123] Invalid interaction type. [STIMULATION:idc6df6c6b] Invalid interaction type. [STIMULATION:idcb97e1b] Invalid interaction type. [STIMULATION:id892bd304] Invalid interaction type. [STIMULATION:id1fb5e857] Invalid interaction type. [STIMULATION:id3a4d5d5b] Invalid interaction type. [Label:ad5d3] Label cannot be part of reaction. Tranforming to Unknown [Label:ea839] Label cannot be part of reaction. Tranforming to Unknown [Mitochondria:a28e1] Shape can not be part of reaction. Tranforming to Unknown [HeterodimerAssociationReaction:id84bc8a8] Reaction should contain at least 2 reactants. GraphId: id84bc8a8 [HeterodimerAssociationReaction:id38e23e24] Reaction should contain at least 2 reactants. GraphId: id38e23e24 [UnknownPositiveInfluenceReaction:id6a00d3d4] Reaction should contain only one reactant and one product. [Complex:ac15a] Empty element is invalid